VKORC1L1
Type: protein
Organism: Homo sapiens
Identifier: Q8N0U8
Protein name: Vitamin K epoxide reductase complex subunit 1-like protein 1

Targets:
1. VKORC1L1 up-regulates the quantity of vitamin K (small molecule) by chemical modification. PMID 31226734
2. VKORC1L1 down-regulates the quantity of vitamin K epoxide (small molecule) by chemical modification. PMID 31226734